MNXR161959: Phospholipid: diacylglycerol acyltransferase (16:0/20:5(5Z,8Z,11Z,14Z,17Z)/18:2(9Z,12Z))

Reaction: 1,2-Diacyl-sn-glycerol(16:0/20:5(5Z,8Z,11Z,14Z,17Z)) + Phosphatidylethanolamine(18:2(9Z,12Z)/18:2(9Z,12Z)) = 1-18:2(9Z,12Z)-2-lysophosphatidylethanolamine + Triacylglycerol (16:0/20:5(5Z,8Z,11Z,14Z,17Z)/18:2(9Z,12Z))
Not balanced or not checked.

The same reaction in each source database:
- BiGG PLDAGAT_PALM_EPA_LNA_PE_13_c (Phospholipid: diacylglycerol acyltransferase (16:0/20:5(5Z,8Z,11Z,14Z,17Z)/18:2(9Z,12Z))): 1-18:2(9Z,12Z)-2-lysophosphatidylethanolamine + Triacylglycerol (16:0/20:5(5Z,8Z,11Z,14Z,17Z)/18:2(9Z,12Z)) = 1,2-Diacyl-sn-glycerol(16:0/20:5(5Z,8Z,11Z,14Z,17Z)) + Phosphatidylethanolamine(18:2(9Z,12Z)/18:2(9Z,12Z))
